Organism: Homo sapiens

Steps (the source gives no order; links and order are inferred where one step's product is used by another):

Reaction 1
Reaction: stathmin (STMN1) -> stathmin (STMN1) {active}
Catalysed by: CAMKII/CaM/Ca ++/CaM/Ca ++/CaM/Ca ++/CaM/Ca ++ {active}
Where:
  CAMKII/CaM/Ca ++/CaM/Ca ++/CaM/Ca ++/CaM/Ca ++ {active} = complex of 4 CaM, 8 CAMKII, 4 calcium
  CaM = any of Similar to CaM1, Similar to CaM2, CaM1, CaM2 (CAMK2B), CaM3, Similar to CaM3
  CAMKII = any of calcium/calmodulin-dependent protein kinase (CaM kinase) II alpha (CAMK2A), CaM2 (CAMK2B), calcium/calmodulin-dependent protein kinase (CaM kinase) II gamma (CAMK2G), calcium/calmodulin-dependent protein kinase (CaM kinase) II delta (CAMK2D)
Followed by: step 3

Reaction 2
Reaction: stathmin (STMN1) -> stathmin (STMN1) {active}
Catalysed by: CamKIV/CaM/Ca ++ {active}
Where:
  CamKIV/CaM/Ca ++ {active} = complex of calcium, ca2+/calmodulin-dependent protein kinase (CAMK4), CaM
Followed by: step 3

Reaction 3
Reaction: stathmin (STMN1) {active} -> stathmin (STMN1) {active}
Catalysed by: MAPK13 {active}
Followed by: step 4

Reaction 4
Reaction: stathmin (STMN1) {active} -> stathmin (STMN1) {active}
Catalysed by: CDC2/cyclin B
Where:
  CDC2/cyclin B = complex of CDK1, Cyclin B (CCNB1)
Followed by: step 11

Reaction 5
Reaction: CD2/CD3Z antigen zeta polypeptide + Phycohemagglutinin [extracellular region] -> Phycohemagglutinin/CD2/CD3Z antigen zeta polypeptide
Where:
  CD2/CD3Z antigen zeta polypeptide = complex of CD3Z antigen zeta polypeptide (CD247), CD2
  Phycohemagglutinin/CD2/CD3Z antigen zeta polypeptide = complex of CD3Z antigen zeta polypeptide (CD247), CD2, Phycohemagglutinin
Followed by: step 6

Reaction 6
Reaction: PKA -> PKA {active}
Catalysed by: Phycohemagglutinin/CD2/CD3Z antigen zeta polypeptide
Where:
  PKA = complex of PKA regulatory type II alpha (PRKAR2A), PKA regulatory type II beta (PRKAR2B), PKA catalytic gamma (PRKACG), PKA regulatory type I alpha (PRKAR1A), PKA catalytic beta (PRKACB), PKA regulatory type I beta (PRKAR1B)
  PKA {active} = complex of PKA regulatory type II alpha (PRKAR2A), PKA regulatory type II beta (PRKAR2B), PKA catalytic gamma (PRKACG), PKA regulatory type I alpha (PRKAR1A), PKA catalytic beta (PRKACB), PKA regulatory type I beta (PRKAR1B)
Followed by: step 11

Reaction 7
Reaction: CD2/CD3Z antigen zeta polypeptide + Phycoerythrin [extracellular region] -> Phycoerythrin/CD2/CD3Z antigen zeta polypeptide
Where:
  Phycoerythrin/CD2/CD3Z antigen zeta polypeptide = complex of CD3Z antigen zeta polypeptide (CD247), CD2, Phycoerythrin
Followed by: step 8

Reaction 8
Reaction: PKA -> PKA {active}
Catalysed by: Phycoerythrin/CD2/CD3Z antigen zeta polypeptide
Followed by: step 11

Reaction 9
Reaction: CD2/CD3Z antigen zeta polypeptide + calcium [extracellular region] -> Ca ++/CD2/CD3Z antigen zeta polypeptide
Where:
  Ca ++/CD2/CD3Z antigen zeta polypeptide = complex of CD3Z antigen zeta polypeptide (CD247), calcium, CD2
Followed by: step 10

Reaction 10
Reaction: PKA -> PKA {active}
Catalysed by: Ca ++/CD2/CD3Z antigen zeta polypeptide
Followed by: step 11

Reaction 11
Reaction: stathmin (STMN1) {active} -> stathmin (STMN1) {active}
Catalysed by: PKA {active}

Reaction 12: Complex assembly
Reaction: 4 alpha tubulin/beta tubulin -> alpha tubulin/beta tubulin/alpha tubulin/beta tubulin/alpha tubulin/beta tubulin/alpha tubulin/beta tubulin
Catalysed by: gtp
Where:
  alpha tubulin/beta tubulin = complex of alpha tubulin, beta tubulin (TUBB1)
  alpha tubulin = any of alpha 3 tubulin (TUBA1A), alpha 1 tubuliin (TUBA4A), alpha 4 tubulin (TUBA4B), alpha 8 tubulin (TUBA8), alpha 2 tubulin (TUBA3C), alpha 6 tubulin (TUBA1C)
  alpha tubulin/beta tubulin/alpha tubulin/beta tubulin/alpha tubulin/beta tubulin/alpha tubulin/beta tubulin = complex of 4 alpha tubulin, 4 beta tubulin (TUBB1)
Followed by: step 13

Reaction 13: Complex assembly
Reaction: alpha tubulin/beta tubulin/alpha tubulin/beta tubulin/alpha tubulin/beta tubulin/alpha tubulin/beta tubulin -> 4 alpha tubulin/beta tubulin
Followed by: step 12, step 14

Reaction 14: Complex assembly
Reaction: alpha tubulin/beta tubulin + stathmin (STMN1) -> alpha tubulin/beta tubulin/stathmin
Where:
  alpha tubulin/beta tubulin/stathmin = complex of alpha tubulin, beta tubulin (TUBB1), stathmin (STMN1)

Members (24): CAMK2A, CAMK2B, CAMK2D, CAMK2G, CAMK4, CCNB1, CD2, CD247, CDK1, MAPK13, PRKACB, PRKACG, PRKAR1A, PRKAR1B, PRKAR2A, PRKAR2B, STMN1, TUBA1A, TUBA1C, TUBA3C, TUBA4A, TUBA4B, TUBA8, TUBB1

These steps make up the pathway: stathmin and breast cancer resistance to antimicrotubule agents
BioCarta (as imported by the Pathway Interaction Database) stathminpathway